LY 311727
Mus musculus, Comparative Toxicogenomics Database, MeSH C095553

Interactions in context:
- LY 311727 inhibits the reaction [Lipopolysaccharides results in increased localization of [RELA protein co-treated with NFKB1 protein]] (PMID 11094054)
- LY 311727 inhibits the reaction [Lipopolysaccharides results in increased expression of PTGS2 mRNA] (PMID 11094054)
- LY 311727 inhibits the reaction [Lipopolysaccharides results in increased expression of PTGS2 protein] (PMID 11094054)
- LY 311727 inhibits the reaction [TNF protein results in increased abundance of Fatty Acids] (PMID 10588948)
